KCNMB1: pathway-derived functional interactions
Reactome functional interaction network. Organism: Homo sapiens.

KCNMB1 is acted on by [catalysis] PRKG1, PRKG2.
KCNMB1 is functionally linked, without direction, to [same complex] KCNMA1, LRRC52.